Model illustrating the mechanism of CQ/HCQ-induced ATLL cell apoptosis by autophagy and NFKB pathway inhibition
Antitumor effects of chloroquine/hydroxychloroquine mediated by inhibition of the NF-κB signaling pathway through abrogation of autophagic p47 degradation in adult T-cell leukemia/lymphoma cells. Yanuar Rahmat Fauzi, et al. PLoS One. 2021;16(8):e0256320. PMC8372904, F4

In ATLL cells, p47 is degraded by the autophagy-lysosome pathway, leading to increased NEMO protein level and activation of IKK, which result in the constitutive activation of the NF-κB pathways. CQ and HCQ inhibit autophagy and increase p47 protein level, which inhibit NF-κB pathway activation along with loss of CADM1 expression, leading to caspase-3 related apoptosis.

Automatic matches of the figure's words to Homo sapiens gene names (unchecked): MAP1LC3A, ING1, PLEK, CLEC11A, AKAP13, NSFL1C, H3P37, DYNLL1, IKBKG, CHUK, IKBKB, IKBKE, TBK1, CASP1, CASP2, CASP4, CASP5, CASP6, CASP8, CASP9, CASP10, CASP12, CASP14, CASP3, CASP7, NFKBIA, NFKB1, CADM1
